# ADORA2A-ADORA2B complex

Organism: Homo sapiens
Source: CORUM
Cell line: CHO-K1 cells
Purification: bioluminescence resonance energy transfer; fluorescent resonance energy transfer
Reference: PMID 29568380

The adenosine receptor (AR) subtypes A2A and A2B are rhodopsin-like Gs protein-coupled receptors whose expression is highly regulated under pathological, e.g. hypoxic, ischemic and inflammatory conditions. Both receptors play important roles in inflammatory and neurodegenerative diseases and are blocked by caffeine. The A2A and A2B form heteromeric complexes. In the presence of A2BARs, A2A-selective ligands lost high affinity binding to A2AARs and displayed strongly reduced potency in cAMP accumulation and dynamic mass redistribution (DMR) assays (PMID: 29568380).

Subunits (2):
- ADORA2B (adenosine A2b receptor): Adenosine receptor A2b
- ADORA2A (adenosine A2a receptor): Adenosine receptor A2a

Synonyms: Adenosine A2A/A2B receptor heterodimer
Functions: G protein-coupled adenosine receptor signaling pathway; G protein-coupled receptor signaling pathway; cAMP-mediated signaling; G protein-coupled purinergic nucleotide receptor signaling pathway
Drugs: The results have major implications for the use of A2AAR ligands as drugs as they will fail to modulate the receptor in an A2A-A2B heteromer context. Accordingly, A2A-A2BAR heteromers represent novel pharmacological targets (PMID: 29568380).
